Relations of Homo sapiens PERM1 in Comparative Toxicogenomics Database, through Pathway Commons
Pathway Commons computed the links between genes from records about chemicals. Many just mean that two genes share a chemical or a treatment in the cited papers.

PERM1 has its expression controlled by TGFB1 [PMID 30165855].
PERM1 is affected by 17beta-estradiol [PMID 30165855]; N(alpha)-methyl-L-tryptophan [PMID 31054353]; O-methyleugenol [PMID 32234424]; aflatoxin B1 [PMID 21641981]; all-trans-retinoic acid [PMID 33167477]; benzo[a]pyrene [PMID 27901495, 32234424]; folic acid [PMID 21867686]; hydroquinone O-beta-D-glucopyranoside [PMID 17103032]; kojic acid [PMID 16595896]; silicon dioxide [PMID 25895662]; tris(2-butoxyethyl) phosphate [PMID 29024780]; valproic acid [PMID 29154799].